CTP biosynthesis via salvage pathway in Shewanella piezotolerans (strain WP3 / JCM 13877)

Class: Pyrimidine metabolism

Sub-pathway: CTP from cytidine
Step 1 of 3: Uridine kinase, gene udk (swp_2836), UniProt B8CPI6, EC 2.7.1.48
  uridine + ATP = UMP + ADP + H(+) [RHEA:16825]
  cytidine + ATP = CMP + ADP + H(+) [RHEA:24674]
  Location: Cytoplasm
  Evidence for the pathway: by sequence model
